Regulon: CelQ regulon
Species: Streptococcus sanguinis SK36
Database: RegPrecise 3
Biological process: Cellobiose utilization
Effector: Cellobiose-6-phosphate
Regulator family: ROK
Regulator locus tag: SSA_0267
Regulog: CelQ - Streptococcaceae
Regulator type: Transcription factor
Regulation mode: repressor
Size: 5 genes in 2 operons
Method: comparative genomics reconstruction; positions are relative to the first gene's start codon

Regulated operons:
Operon celQ
  Site: TTTATTTTCAATATATAAACAAA at -156 (score 6.5)
  celQ (SSA_0267): Predicted cellobiose utilization transcriptional regulator, ROK family
Operon celD2-celA2-celC2-lacZ
  Site: TTTGTTTATATATTGAAAATAAA at -71 (score 6.5)
  celD2 (SSA_0268): Cellobiose-specific PTS system, EIIB component (EC 2.7.1.69)
  celA2 (SSA_0269): Cellobiose-specific PTS system, EIIA component (EC 2.7.1.69)
  celC2 (SSA_0270): Cellobiose-specific PTS system, EIIC component (EC 2.7.1.69)
  lacZ (SSA_0271): Beta-galactosidase (EC 3.2.1.23)
